Automatic matches of the figure's words to Homo sapiens gene names (unchecked): CASC11, AXIN2, CTNNB1, GSK3B, HNRNPK, CDK6, TCF4

Caption: Several lncRNAs bind to specific combinations of regulatory proteins, potentially acting as scaffold elements within ribonucleoprotein complexes, stabilizing their targets (e.g. CASC11, MYU).
Paper: Crosstalk mechanisms between the WNT signaling pathway and long non-coding RNAs. Vasiliki Zarkou, et al. Noncoding RNA Res. 2018 Jun;3(2):42-53. PMC6096407, Fig. 2
Pathway figure: Several lncRNAs bind to specific combinations of regulatory proteins, potentially acting as scaffold elements within ribonucleoprotein complexes, stabilizing their targets (e.g
